KIF22 (kinesin family member 22)
Signalling relations curated in SPIKE. Organism: Homo sapiens.

- Upstream: ATM regulates (effect not stated) KIF22 by phosphorylation [Matsuoka 2007, PMID 17525332]
- Interacts with: CRK [PMID 17474147]; IMMT (IP) [PMID 16169070, 16713569]; AHSA1 [PMID 17474147]; SIAH1 (IP) [PMID 16713569]; PJA1 (IP) [PMID 16169070]; GDF9 (IP) [PMID 16169070]